Model of PacC two-step processing
Further Characterization of the Signaling Proteolysis Step in the Aspergillus nidulans pH Signal Transduction Pathway  . María M. Peñas, et al. Eukaryot Cell. 2007 Jun;6(6):960-970. PMC1951515, F1

Model of PacC two-step processing. Codon 5 is the physiological pacC initiation codon (). It is not known if PalA and PalC interact with Vps32 simultaneously or sequentially.

Candidate Homo sapiens genes, from OCR of the figure and alias matching: APLF, TTR, ERVK-8, ERVK-10, ERVK-9, ERVK-21, ERVK-18, ERVK-25, ERVK-24, ERVK-19
